opa-interacting protein 5
KEGG ortholog K11565
Symbol: OIP5

Functional classification:
- KEGG Orthology (KO) > Brite Hierarchies > Protein families: genetic information processing > Chromosome and associated proteins
- Chromosome and associated proteins > Eukaryotic type > Centromeric chromatin formation proteins > Kinetochore proteins > MIS16-MIS18 complex

Genes in model organisms:
- Homo sapiens (human): OIP5
- Mus musculus (house mouse): Oip5
- Rattus norvegicus (rat): Oip5
- Danio rerio (zebrafish): oip5

References:
- Fujita Y et al. Priming of centromere for CENP-A recruitment by human hMis18alpha, hMis18beta, and M18BP1. Dev Cell 12:17-30 (2007) doi:10.1016/j.devcel.2006.11.002
